PNPLA8 (patatin-like phospholipase domain containing 8)
Signalling relations curated in SPIKE. Organism: Homo sapiens.

Downstream: PNPLA8 activates (+) PTGS2 by transcription regulation [Naor 2007, PMID 17138645]